Cofactor and Prosthetic Group Biosynthesis,  Pyrroloquinoline quinone biosynthesis in Pseudomonas putida KT2440
Subsystem of iJN1463, a genome-scale metabolic model of Pseudomonas putida KT2440. It holds 6 reactions and 4 genes.

reaction | equation | compartment | EC | gene rule | PMID
PQQAC: Peptide pqqA ligase  glutamate tyrosine ligase | Peptide pqqA from Pseudomonas putida MWTKPAYTDLRIGFEVTMYFANR -> 2 H+ + Peptide pqqA from pseudomonas cycled | cytosol | - | pqqA and pqqE | -
PQQFEP: PqqF endopeptidase | 4 H2O + Peptide pqqA from pseudomonas cycled -> 2 amino 4 5 2 amino 2 carboxylatoethyl 2 hydroxyphenylpentanedioate + Tripeptide derivated from pqq biosynthesis | cytosol | - | pqqF | -
3PQQS: Pyrroloquinolone quinone biosynthesis  3pqq | 2 amino 4 5 2 amino 2 carboxylatoethyl 2 hydroxyphenylpentanedioate <-> 2 amino 4 3 2 amino 2 carboxylatoethyl 6 oxocyclohexa 1 4 dien 1 ylpentanedioate | cytosol | - | - | -
2PQQS: Pyrroloquinoline quinone biosynthesis  2pqq | 2 amino 4 3 2 amino 2 carboxylatoethyl 6 oxocyclohexa 1 4 dien 1 ylpentanedioate <-> 6 2 amino 2 carboxylatoethyl 1 2 3 4 tetrahydroquinoline 2 4 dicarboxylate + H2O | cytosol | - | - | -
1PQQS: Pyrroloquinoline quinone biosynthesis  1pqq | 6 2 amino 2 carboxylatoethyl 1 2 3 4 tetrahydroquinoline 2 4 dicarboxylate + O2 <-> 6 2 amino 2 carboxylatoethyl 7 hydroxy 8 oxo 1 2 3 4 7 8 hexahydroquinoline 2 4 dicarboxylate | cytosol | - | - | -
PQQH2S: Pyrroloquinoline quinone synthase | 6 2 amino 2 carboxylatoethyl 7 hydroxy 8 oxo 1 2 3 4 7 8 hexahydroquinoline 2 4 dicarboxylate + 3 O2 <-> 2 Hydrogen peroxide + 2 H2O + Reduced pyrroloquinoline-quinone | cytosol | - | pqqC | -